MNXR165127: reaction in the MetaNetX namespace

Reaction: picolinate (MNXM12691) + Acceptor (MNXM8975) + H2O (WATER) = a reduced two electron carrier (MNXM36) + 6-Hydroxypicolinic acid (MNXM819538)
Not balanced or not checked.
Compounds:
- picolinate (MNXM12691; chebi:38184), C6H4NO2, charge -1, SMILES O=C([O-])C1=CC=CC=N1
- Acceptor (MNXM8975; keggC:C00028)
- H2O (WATER; mnx:WATER), H2O, charge 0, SMILES [H]O[H]
- a reduced two electron carrier (MNXM36; metacycM:Donor-H2), H4*, charge 0, SMILES [H][*]([H])([H])[H]
- 6-Hydroxypicolinic acid (MNXM819538; chebi:169992), C6H5NO3, charge 0, SMILES O=C1C=CC=C(C(=O)O)N1

The same reaction in each source database:
- MetaCyc RXN-20887: picolinate + H2O + an oxidized electron carrier => 6-hydroxypicolinate + a reduced two electron carrier
